hyperpolarisation, neuron leads to Analgesia
Key event relationship 1566, AOP-Wiki
Upstream event: hyperpolarisation, neuron
Downstream event: Analgesia

Part of:
- Mu Opioid Receptor Agonism leading to Analgesia via K Channel Opening (AOP 233)